Pathway figure: Summary of STAT3-FOXL2 signaling function in HeLa cell growth and apoptosis
Paper: New STAT3-FOXL2 pathway and its function in cancer cells. Yangyang Han, et al. BMC Mol Cell Biol. 2019;20:17. PMC6587274, F5
Automatic matches of the figure's words to Homo sapiens gene names (unchecked): STAT3, FOXL2, TNF, GNRHR

Caption: Summary of STAT3-FOXL2 signaling function in HeLa cell growth and apoptosis. Phosphorylated-STAT3 enters the cell nucleus from the cytoplasm and binds to the confirmed new binding sites, which are located in the promoter region of FOXL2, then up-regulates the expression of TNF, and down-regulates the expression of GnRHR and TRAIL. Finally, the cancer cell growth inhibition and apoptosis are inhibited
